1,1-dichloro-2,2-difluoroethylene
Rattus norvegicus, Comparative Toxicogenomics Database, MeSH C054365

Interactions in context:
- CYP1A1 protein affects the metabolism of 1,1-dichloro-2,2-difluoroethylene (PMID 15744758)
